Metabolic pathway of GABA—production from glucose and glutamine by microbial enzymes
Fermented Vegetables and Legumes vs. Lifestyle Diseases: Microbiota and More. Eliza Knez, et al. Life (Basel). 2023 Apr;13(4). PMC10141223, F1

Metabolic pathway of GABA—production from glucose and glutamine by microbial enzymes. GABA—γ-aminobutyric acid, GAD—glutamate decarboxylase, GDH—glutamate dehydrogenase.

Text mining of the figure suggests these Homo sapiens genes: PLP1, PTHLH, PRDX5, PDXP, GAD1, GAD2, GLUD1, UGDH, H6PD, CRYL1
